BCAP31: innate immunity interactions
Curated in InnateDB. Organism: Homo sapiens.

- ITGAM interacts with BCAP31 (physical association; ITGAM dna). anti bait coimmunoprecipitation, neutrophil, blood, PMID 15294914; enzyme linked immunosorbent assay, PMID 15294914; affinity chromatography technology, PMID 15294914